MNXR178417: RXN0-3001.c

Reaction: O-acetyl-L-serine (MNXM418) + PC00040 (MNXM588809) = CPLX0-2781 (MNXM507121)
Not balanced or not checked.
Compounds:
- O-acetyl-L-serine (MNXM418; chebi:58340), C5H9NO4, charge 0, SMILES CC(=O)OC[C@H]([NH3+])C(=O)[O-]
- PC00040 (MNXM588809; seedM:cpd29443)
- CPLX0-2781 (MNXM507121; seedM:cpd29112)

The same reaction in each source database:
- ModelSEED rxn28644 (RXN0-3001.c): O-Acetyl-L-serine + PC00040 = CPLX0-2781
